# UVRAG
Type: protein
Organism: Homo sapiens
Identifier: Q9P2Y5
Protein name: UV radiation resistance-associated gene protein

Targets:
UVRAG up-regulates the activity of BECN1 by binding. PMID 17106237, PMID 21311563
UVRAG up-regulates the activity of PIK3C3 by binding. PMID 18843052
UVRAG up-regulates the activity of RINT1 by binding. PMID 24056303
UVRAG is a component of Vps34 Complex II (complex). PMID 30397185